vdra (ZFIN:ZDB-GENE-000210-31)
GO-CAM causal activity model. Organism: Danio rerio.

Annotated activities:
- vdra has DNA-binding transcription factor binding [PMID 20236534]
- vdra has calcitriol binding [PMID 24818857]
- vdra has lithocholic acid binding [PMID 24818857]
- vdra acts causally upstream of or within calcium ion homeostasis [PMID 23029160]
- vdra acts causally upstream of or within hematopoietic stem cell proliferation [PMID 27705794]
- vdra acts causally upstream of or within heart jogging [PMID 26797277]
- vdra acts causally upstream of or within DNA-templated transcription [PMID 17997857]
- vdra acts causally upstream of or within heart looping [PMID 26797277]
- vdra acts causally upstream of or within ossification [PMID 23029160]
- vdra acts causally upstream of or within regulation of DNA-templated transcription [PMID 17997857]
- vdra has nuclear receptor activity [PMID 15225747, PMID 17997857, PMID 25279795]
- vdra has vitamin D binding [PMID 15225747, PMID 22180837, PMID 28399453]
Other statements:
- vdra (contributes to DNA-binding transcription factor activity) [PMID 25279795]
- vdra (contributes to vitamin D response element binding) [PMID 25279795]